# Poxviridae virion membrane protein A14.5
KEGG ortholog K25955
Symbol: A14.5L

## Pathways
* Virion - Orthopoxvirus (map03268)

## Functional classification
* KEGG Orthology (KO) > Brite Hierarchies > Viral protein families > Viral proteins
* Viral proteins > dsDNA viruses > Poxviridae

## References
* Betakova T et al. The vaccinia virus A14.5L gene encodes a hydrophobic 53-amino-acid virion membrane protein that enhances virulence in mice and is conserved among vertebrate poxviruses. J Virol 74:4085-92 (2000) doi:10.1128/jvi.74.9.4085-4092.2000
